Pathway: glycolysis
Organism: Yersinia pestis bv. Antiqua (strain Antiqua)

Class: Carbohydrate degradation

Sub-pathway: D-glyceraldehyde 3-phosphate and glycerone phosphate from D-glucose
Step 2 of 4: Glucose-6-phosphate isomerase, gene pgi (YPA_0026), UniProt Q1CC27, EC 5.3.1.9
  alpha-D-glucose 6-phosphate = beta-D-fructose 6-phosphate [RHEA:11816]
  Location: Cytoplasm
  Function: Catalyzes the reversible isomerization of glucose-6-phosphate to fructose-6-phosphate.
  Evidence for the pathway: by sequence model
Step 3 of 4: ATP-dependent 6-phosphofructokinase, gene pfkA (YPA_3463), UniProt Q1C297, EC 2.7.1.11
  beta-D-fructose 6-phosphate + ATP = beta-D-fructose 1,6-bisphosphate + ADP + H(+) [RHEA:16109]
  Cofactors: Mg(2+)
  Regulation: Allosterically activated by ADP and other diphosphonucleosides, and allosterically inhibited by phosphoenolpyruvate.
  Location: Cytoplasm
  Function: Catalyzes the phosphorylation of D-fructose 6-phosphate to fructose 1,6-bisphosphate by ATP, the first committing step of glycolysis.
  Evidence for the pathway: by sequence model

Sub-pathway: D-glyceraldehyde 3-phosphate from glycerone phosphate
Step 1 of 1: Triosephosphate isomerase, gene tpiA (YPA_3456), UniProt Q1C2A4, EC 5.3.1.1
  D-glyceraldehyde 3-phosphate = dihydroxyacetone phosphate [RHEA:18585]
  Location: Cytoplasm
  Function: Involved in the gluconeogenesis. Catalyzes stereospecifically the conversion of dihydroxyacetone phosphate (DHAP) to D-glyceraldehyde-3-phosphate (G3P).
  Evidence for the pathway: by sequence model

Sub-pathway: pyruvate from D-glyceraldehyde 3-phosphate
Step 2 of 5: Phosphoglycerate kinase, gene pgk (YPA_0343), UniProt Q1CB61, EC 2.7.2.3
  (2R)-3-phosphoglycerate + ATP = (2R)-3-phospho-glyceroyl phosphate + ADP [RHEA:14801]
  Location: Cytoplasm
  Evidence for the pathway: by sequence model
Step 3 of 5: 2,3-bisphosphoglycerate-dependent phosphoglycerate mutase, gene gpmA (YPA_1041), UniProt Q1C964, EC 5.4.2.11
  (2R)-2-phosphoglycerate = (2R)-3-phosphoglycerate [RHEA:15901]
  Function: Catalyzes the interconversion of 2-phosphoglycerate and 3-phosphoglycerate.
  Evidence for the pathway: by sequence model
Step 3 of 5: Probable phosphoglycerate mutase GpmB, gene gpmB (YPA_4046), UniProt Q1C0L5, EC 5.4.2.-
  (2R)-2-phosphoglycerate = (2R)-3-phosphoglycerate [RHEA:15901]
  Evidence for the pathway: by sequence model
Step 3 of 5: 2,3-bisphosphoglycerate-independent phosphoglycerate mutase, gene gpmI (YPA_3478), UniProt Q1C282, EC 5.4.2.12
  (2R)-2-phosphoglycerate = (2R)-3-phosphoglycerate [RHEA:15901]
  Cofactors: Mn(2+)
  Evidence for the pathway: by sequence model
Step 4 of 5: Enolase, gene eno (YPA_2874), UniProt Q1C3Y6, EC 4.2.1.11
  (2R)-2-phosphoglycerate = phosphoenolpyruvate + H2O [RHEA:10164]
  Cofactors: Mg(2+)
  Location: Cytoplasm. Secreted. Cell surface
  Function: Catalyzes the reversible conversion of 2-phosphoglycerate (2-PG) into phosphoenolpyruvate (PEP). It is essential for the degradation of carbohydrates via glycolysis.
  Evidence for the pathway: by sequence model
